A KEGG ortholog group

Pathways:
* Exopolysaccharide biosynthesis (map00543)

Functional classification:
* KEGG Orthology (KO) > Brite Hierarchies > Protein families: metabolism > Glycosyltransferases
* Glycosyltransferases > Polysaccharide > Bacterial polysaccharide (excluding LPS)

Name of this ortholog: succinoglycan biosynthesis protein ExoO
KEGG ortholog K16555
Symbol: exoO
EC: 2.4.-.-

Cross-references:
* COG: COG0463
* CAZy: GT2

References:
* Skorupska A et al. Rhizobial exopolysaccharides: genetic control and symbiotic functions. Microb Cell Fact 5:7 (2006) doi:10.1186/1475-2859-5-7
* Glucksmann MA et al. Family of glycosyl transferases needed for the synthesis of succinoglycan by Rhizobium meliloti. J Bacteriol 175:7033-44 (1993) PMID:8226645
